Sideroflexins
Mus musculus, MitoCarta3.0 (Rath et al. 2021, PMID:33174596)

Parent terms: is a Small molecule transport

Members (5):
- Sfxn1 (sideroflexin 1): (inner membrane)
- Sfxn2 (sideroflexin 2): (inner membrane)
- Sfxn3 (sideroflexin 3): (inner membrane)
- Sfxn4 (sideroflexin 4): (inner membrane)
- Sfxn5 (sideroflexin 5): (inner membrane)
